Regulon: ScrR regulon
Species: Streptococcus equi subsp. zooepidemicus MGCS10565
Database: RegPrecise 3
Biological process: Sucrose utilization
Effector: Sucrose-6-phosphate
Regulator family: LacI
Regulator locus tag: Sez_0361
Regulog: ScrR - Streptococcaceae
Regulator type: Transcription factor
Regulation mode: repressor
Size: 3 genes in 2 operons
Method: comparative genomics reconstruction; positions are relative to the first gene's start codon

Regulated operons:
- scrB-scrR. Site: TATGTCAAGCGTTTGACATA at -113 (score 6.8). Genes: scrB (Sez_0362): Sucrose-6-phosphate hydrolase (EC 3.2.1.26); scrR (Sez_0361): Sucrose utilization regulator ScrR, LacI family.
- scrA. Site: TATGTCAAACGCTTGACATA at -185 (score 6.8). Genes: scrA (Sez_0363): Sucrose-specific PTS system, EIIABC component (EC 2.7.1.69).
